Reaction: creatine [side 1] = creatine [side 2]
Mass and charge balanced. Transport between compartments.
Compounds:
- creatine (MNXM728947; chebi:57947), C4H9N3O2, charge 0, SMILES CN(CC(=O)[O-])C(N)=[NH2+]

The same reaction in each source database:
- BiGG: Creatine cytosol [periplasm] = Creatine cytosol [extracellular]
- BiGG: Creatine cytosol [mitochondrion] = Creatine cytosol [cytosol]
- BiGG: Creatine cytosol [model boundary] = Creatine cytosol [extracellular]
- BiGG: Creatine cytosol [extracellular] = Creatine cytosol [cytosol]
- Rhea: creatine(in) = creatine(out)
- VMH: creatine [cytosol] => creatine [mitochondrion]
- VMH: creatine [cytosol] => creatine [extracellular]

Names: Creatine transport via diffusion extracellular to periplasm; Creatine transport to/from mitochondria via diffusion; Creatine exchange; Neurotransmitter:Sodium Symporter (NSS)
EC numbers: 2.A.22.3.4
Source identifiers: BiGG CREATtex, BiGG CREATtmdiffir, BiGG EX_creat_e, BiGG r0942, Rhea 73043, VMH CREATtmdiffir, VMH r0942
MetaNetX MNXR96886
